Alanine, aspartate and glutamate metabolism

ModelSEED model template for archaea, version 6. Each reaction is followed by the functional roles that bring it into a model.

H2O + L-Glutamine => NH3 + L-Glutamate (rxn00189; conditional)
  requires: Glutamine amidotransferase chain of NAD synthetase AND Carbamoyl-phosphate synthase large chain B (EC 6.3.5.5) AND Carbamoyl-phosphate synthase small chain (EC 6.3.5.5) AND Carbamoyl-phosphate synthase large chain (EC 6.3.5.5) AND Glutaminase (EC 3.5.1.2)
L-Glutamate + H+ => CO2 + GABA (rxn00194; conditional)
  requires: Glutamate decarboxylase, mammalian 65 kDa isoform (EC 4.1.1.15) OR Glutamate decarboxylase (EC 4.1.1.15) OR Glutamate decarboxylase, eukaryotic type (EC 4.1.1.15)
2-Oxoglutarate + GABA <=> L-Glutamate + 4-Oxobutanoate (rxn01204; conditional)
  requires: Gamma-aminobutyrate:alpha-ketoglutarate aminotransferase (EC 2.6.1.19)
H2O + NAD + 4-Oxobutanoate => NADH + Succinate + 2 H+ (rxn00508; conditional)
  requires: Succinate-semialdehyde dehydrogenase [NAD] (EC 1.2.1.24)
H2O + 2-Oxosuccinamate <=> NH3 + Oxaloacetate (rxn00254; conditional)
Oxaloacetate + L-Alanine <=> Pyruvate + L-Aspartate (rxn00282; conditional)
2-Oxoglutarate + L-Aspartate <=> L-Glutamate + Oxaloacetate (rxn00260; conditional)
  requires: Aspartate aminotransferase (EC 2.6.1.1) OR Biosynthetic Aromatic amino acid aminotransferase alpha (EC 2.6.1.57) OR Biosynthetic Aromatic amino acid aminotransferase beta (EC 2.6.1.57) OR Aspartate aminotransferase (AspB-4) (EC 2.6.1.1) OR Aspartate aminotransferase (AspB-44) (EC 2.6.1.1)
2-Oxoglutarate + L-Alanine <=> Pyruvate + L-Glutamate (rxn00191; conditional)
  requires: Glutamate-pyruvate aminotransferase (EC 2.6.1.2) OR Glutamate-pyruvate aminotransferase AlaC (EC 2.6.1.2) OR alanine transaminase (EC 2.6.1.2)
Pyruvate + L-Glutamine <=> L-Alanine + 2-Oxoglutaramate (rxn00415; conditional)
H2O + 2-Oxoglutaramate <=> NH3 + 2-Oxoglutarate (rxn00200; conditional)
H2O + 2 H+ + N-Carbamoyl-L-aspartate => CO2 + NH3 + L-Aspartate (rxn00341; conditional)
H2O + O2 + L-Aspartate => NH3 + H2O2 + Oxaloacetate (rxn00262; conditional)
  requires: L-aspartate oxidase (EC 1.4.3.16) OR L-amino-acid oxidase (EC 1.4.3.2)
2 H2O + NAD + 1-Pyrroline-5-carboxylate <=> NADH + L-Glutamate + H+ (rxn00503; conditional)
H2O + ATP + L-Aspartate + L-Glutamine => PPi + AMP + L-Glutamate + 2 H+ + L-Asparagine (rxn00416; conditional)
  requires: Asparagine synthetase [glutamine-hydrolyzing] (EC 6.3.5.4) OR Asparagine synthetase [glutamine-hydrolyzing] (EC 6.3.5.4) YisO OR Asparagine synthetase [glutamine-hydrolyzing] (EC 6.3.5.4) AsnB OR Asparagine synthetase [glutamine-hydrolyzing] (EC 6.3.5.4) AsnH
H2O + L-Asparagine => NH3 + L-Aspartate (rxn00342; conditional)
  requires: L-asparaginase (EC 3.5.1.1) OR L-asparaginase I, cytoplasmic (EC 3.5.1.1) OR L-glutaminase-L-asparaginase (EC 3.5.1.38)
L-Aspartate + H+ => CO2 + L-Alanine (rxn00279; conditional)
  requires: L-aspartate beta-decarboxylase (EC 4.1.1.12)
L-Alanine + Glyoxalate <=> Pyruvate + Glycine (rxn00272; conditional)
  requires: L-alanine:glyoxylate aminotransferase (EC 2.6.1.44)
H2O + NAD + L-Alanine <=> NADH + NH3 + Pyruvate + H+ (rxn00278; conditional)
  requires: Alanine dehydrogenase (EC 1.4.1.1)
2 H2O + NADP + 1-Pyrroline-5-carboxylate <=> NADPH + L-Glutamate + H+ (rxn00504; conditional)
  requires: Delta-1-pyrroline-5-carboxylate dehydrogenase (EC 1.2.1.88)
H2O + L-Glutamine + PRPP => PPi + L-Glutamate + H+ + 5-Phosphoribosylamine (rxn00790; conditional)
  requires: Amidophosphoribosyltransferase (EC 2.4.2.14)
H2O + O2 + D-Aspartate => NH3 + H2O2 + Oxaloacetate (rxn00263; conditional)
ATP + NH3 + L-Aspartate => PPi + AMP + 2 H+ + L-Asparagine (rxn00340; conditional)
  requires: Aspartate--ammonia ligase (EC 6.3.1.1)
Acetyl-CoA + L-Aspartate => CoA + H+ + N-Acetyl-L-aspartate (rxn00344; conditional)
H2O + N-Acetyl-L-aspartate <=> Acetate + L-Aspartate (rxn00345; conditional)
  requires: Probable aspartoacylase (EC 3.5.1.15) OR aspartoacylase (EC 3.5.1.15)
L-Aspartate <=> NH3 + Fumarate (rxn00347; conditional)
  requires: Aspartate ammonia-lyase (EC 4.3.1.1)
Adenylosuccinate <=> AMP + Fumarate (rxn00800; conditional)
  requires: Adenylosuccinate lyase (EC 4.3.2.2) OR SAICAR lyase (EC 4.3.2.2)
L-Argininosuccinate <=> L-Arginine + Fumarate (rxn00802; conditional)
  requires: Argininosuccinate lyase (EC 4.3.2.1)
L-Aspartate <=> D-Aspartate (rxn00348; conditional)
  requires: Aspartate racemase (EC 5.1.1.13)
H2O + NADP + 4-Oxobutanoate => NADPH + Succinate + 2 H+ (rxn00509; conditional)
  requires: Succinate-semialdehyde dehydrogenase [NADP+] (EC 1.2.1.16)
GTP + L-Aspartate + IMP => Phosphate + GDP + 2 H+ + Adenylosuccinate (rxn00838; conditional)
  requires: Adenylosuccinate synthetase (EC 6.3.4.4)
ATP + L-Aspartate + Citrulline => PPi + AMP + 2 H+ + L-Argininosuccinate (rxn01434; conditional)
  requires: Argininosuccinate synthase (EC 6.3.4.5)